Disease: Marshall syndrome
KEGG disease H02081
Category: Congenital malformation

Marshall syndrome (MRSHS) is a rare autosomal dominant skeletal dysplasia caused by mutations in COL11A1, which encodes collagen type XI alpha-1 chain. It is characterized by midfacial hypoplasia, high myopia, and sensorineural-hearing deficit.

Genes:
  COL11A1 (collagen type XI alpha 1 chain)

Pathways:
  Cytoskeleton in muscle cells (hsa04820)

Networks:
  Cytoskeleton in muscle cells (nt06539)

Classification:
  Human diseases in ICD-11 classification > 20 Developmental anomalies > Multiple developmental anomalies or syndromes > LD27  Syndromes with skin or mucosal anomalies as a major feature
  Pathway-based classification of diseases > Cellular processes > nt06539  Cytoskeleton in muscle cells

Cross-references:
  ICD-11: LD27.0Y
  MeSH: C536025
  OMIM: 154780

References:
  Annunen S et al. Splicing mutations of 54-bp exons in the COL11A1 gene cause Marshall syndrome, but other mutations cause overlapping Marshall/Stickler phenotypes. Am J Hum Genet 65:974-83 (1999) doi:10.1086/302585
  Griffith AJ et al. Marshall syndrome associated with a splicing defect at the COL11A1 locus. Am J Hum Genet 62:816-23 (1998) PMID:9529347
  Khalifa O et al. Marshall syndrome: further evidence of a distinct phenotypic entity and report of new findings. Am J Med Genet A 164A:2601-6 (2014) doi:10.1002/ajmg.a.36681
